Organism: Saccharomyces cerevisiae S288C
Source: Cyclebase 3.0 (Santos et al. 2015, PMID:25378319)

Genes (35):
- ROD1 (Rod1p): (rank 315, peak 95%)
- BSC3 (Dubious open reading frame; unlikely to encode a functional protein, based on available experimental and comparative sequence data; not conserved in closely related Saccharomyces species; 100% of YLR465C overlaps the uncharacterized ORF YLR464W and 86% of YLR465C overlaps the verified gene YRF1-4): (rank 433, peak 98%)
- GPA1 (guanine nucleotide-binding protein subunit alpha): (rank 76, peak 92%)
- MSA1 (Msa1p): (rank 71, peak 94%)
- MCM5 (MCM DNA helicase complex subunit MCM5): (rank 41, peak 94%)
- MCM2 (MCM DNA helicase complex subunit MCM2): (rank 235, peak 92%)
- HST4 (NAD-dependent histone deacetylase HST4): (rank 157, peak 92%)
- MCM6 (MCM DNA helicase complex subunit MCM6): (rank 371, peak 90%)
- AGA1 (Aga1p): (rank 588, peak 99%)
- NIS1 (Nis1p): (rank 244, peak 99%)
- HSP150 (heat shock protein HSP150): (rank 68, peak 98%)
- GFA1 (glutamine--fructose-6-phosphate transaminase (isomerizing) GFA1): (rank 457, peak 99%)
- TEC1 (Tec1p): (rank 310, peak 97%)
- TIP1 (putative lipase): (rank 210, peak 99%)
- ICS2 (Ics2p): (rank 409, peak 95%)
- CDC6 (AAA family ATPase CDC6): (rank 340, peak 98%)
- PCL9 (Pcl9p): (rank 506, peak 98%)
- AGA2 (Aga2p): (rank 584, peak 96%)
- YRO2 (Yro2p): (rank 142, peak 91%)
- AIM17 (Aim17p): (rank 488, peak 99%)
- YMR051C (gag protein): (rank 252, peak 90%)
- MCM4 (MCM DNA helicase complex subunit MCM4): (rank 318, peak 93%)
- LSP1 (lipid-binding protein LSP1): (rank 534, peak 94%)
- MCM3 (MCM DNA helicase complex subunit MCM3): (rank 78, peak 94%)
- AFR1 (Afr1p): (rank 574, peak 96%)
- OTU1 (ubiquitin-specific protease OTU1): (rank 526, peak 92%)
- CYK3 (Cyk3p): (rank 387, peak 97%)
- PRX1 (thioredoxin peroxidase PRX1): (rank 587, peak 98%)
- MFA2 (mating pheromone a): (rank 262, peak 90%)
- SPI1 (Spi1p): (rank 304, peak 98%)
- ASH1 (DNA-binding transcription repressor ASH1): (rank 104, peak 96%)
- AIM44 (Aim44p): (rank 254, peak 98%)
- RGA1 (GTPase-activating protein RGA1): (rank 333, peak 92%)
- RGA2 (GTPase-activating protein RGA2): (rank 515, peak 92%)
- GYP6 (GTPase-activating protein GYP6): (rank 213, peak 91%)

Gene list: Periodic genes peaking at 90 to 99% of the cell cycle
Peak time is given as a percentage of the cycle, counted from cell division.
Parent terms: is a Cell-cycle periodic genes (top 600 by Cyclebase rank)
